Relations of Homo sapiens BNIP3L in Comparative Toxicogenomics Database, through Pathway Commons
This database curates links between chemicals and genes. Its gene-to-gene pairs are inferred by rule, often only because both genes are linked to the same chemical, so the cited papers may not show a direct effect.

BNIP3L changes the state of MAP1LC3B [PMID 36070022].
BNIP3L controls expression of AIFM1 [PMID 24755393]; BAD [PMID 24755393]; BAX [PMID 24755393]; CASP9 [PMID 24755393]; COX4I1 [PMID 32142837]; HSPD1 [PMID 32142837]; SDHA [PMID 24755393].
BNIP3L has its expression controlled by FOXO3; XPA [PMID 18585952].
BNIP3L is affected by (-)-demecolcine [PMID 23649840]; 1,10-phenanthroline [PMID 19502547]; 17beta-estradiol [PMID 14664709, 23019147]; 3,3',4,4'-tetrachlorobiphenyl [PMID 20638727]; 5-aza-2'-deoxycytidine [PMID 17488656]; 5-chloro-7-iodoquinolin-8-ol [PMID 19502547]; 5-fluorouracil [PMID 15109396, 16557594, 16709241, 17039268]; Arsenic Trioxide [PMID 15592527, 24345465]; CCCP [PMID 32142837]; CGP 52608 [PMID 28238834]; Copper [PMID 20971185]; FR900359 [PMID 37730182]; Glucose [PMID 33962019]; Lactic Acid [PMID 30851411]; N(alpha)-methyl-L-tryptophan [PMID 31054353]; Nonidet P-40 [PMID 26552463]; Tenofovir [PMID 23640862]; Tungsten carbide [PMID 18078969]; Vincristine [PMID 23649840]; acetylsalicylic acid [PMID 15928584]; acrolein [PMID 32699268, 32845096]; all-trans-retinoic acid [PMID 23724009, 33167477]; alpha-pinene [PMID 32699268]; aristolochic acid A [PMID 33212167]; arsenite(3-) [PMID 18585952].
BNIP3L is affected by benzo[a]pyrene [PMID 22316170, 26238291, 27901495]; berberine [PMID 36070022]; bisphenol A [PMID 25181051, 29275510, 30903817, 31601247, 32145629]; cadmium atom [PMID 32142837]; caffeine [PMID 35688186]; calcitriol [PMID 16002434]; capsaicin [PMID 19502594, 36044967]; cisplatin [PMID 27594783, 36070022]; cobalt atom [PMID 18078969]; cobalt dichloride [PMID 15375294, 17553155, 19320972, 19376846, 22202117]; copper(II) oxide [PMID 22077320]; copper(II) sulfate [PMID 19549813]; coumestrol [PMID 19167446]; crocidolite asbestos [PMID 17331233]; cyclosporin A [PMID 19770486, 20106945, 25562108]; deguelin [PMID 33512557]; desferrioxamine B [PMID 11832486, 33962019]; dicrotophos [PMID 28302478]; dioxygen [PMID 20042640, 20880076, 23880069, 24236059, 26516004]; diuron [PMID 35967413]; doxorubicin [PMID 29803840]; ethanol [PMID 26470730, 29432896]; folic acid [PMID 17320366]; fulvestrant [PMID 31601247]; gemcitabine [PMID 17039268].
BNIP3L is affected by genistein [PMID 23019147]; hydrogen peroxide [PMID 20044591]; ketoconazole [PMID 36621641]; lamivudine [PMID 23640862]; maneb [PMID 18266926]; melatonin [PMID 33962019]; methylarsonous acid [PMID 20886546]; motexafin gadolinium [PMID 16357179]; nickel dichloride [PMID 21455298]; ozone [PMID 32699268, 32845096]; paracetamol [PMID 17585979, 21420995, 25704631]; paraquat [PMID 18836921]; potassium dichromate [PMID 23718831]; pyrethrins [PMID 35321623]; quercetin [PMID 21632981]; sanguinarine [PMID 24345465]; silicon dioxide [PMID 25895662]; sodium arsenite [PMID 20371982, 20886546, 34032870]; sunitinib [PMID 31533062]; temozolomide [PMID 31758290]; testosterone enanthate [PMID 17440010]; troglitazone [PMID 19140230]; tunicamycin [PMID 22378314]; valproic acid [PMID 23179753]; vandetanib [PMID 16052530].
BNIP3L is affected by volatile organic compound [PMID 32699268]; zidovudine [PMID 23640862]; zinc acetate [PMID 16357179]; zinc dichloride [PMID 22202117].
BNIP3L is in a complex with HIF1A; RORA.